# 3'-nucleotidase
EC 3.1.3.6
Class: Hydrolases > Acting on ester bonds > Phosphoric-monoester hydrolases
Systematic name: 3'-ribonucleotide phosphohydrolase
Also called: 3'-mononucleotidase; 3'-phosphatase; 3'-ribonucleotidase

Reaction:
- a 3'-ribonucleotide + H2O = a ribonucleoside + phosphate

Reactions in KEGG:
- 3'-AMP + H2O <=> Adenosine + Orthophosphate (R01562)
- 3'-UMP + H2O <=> Uridine + Orthophosphate (R01877)
- Guanosine 3'-phosphate + H2O <=> Guanosine + Orthophosphate (R02148)
- 3'-CMP + H2O <=> Cytidine + Orthophosphate (R02370)
- 3'-Ribonucleotide + H2O <=> Ribonucleoside + Orthophosphate (R03060)

Substrates:
- 3'-ribonucleotide; H2O

Products:
- ribonucleoside; phosphate

Pathways:
- Purine metabolism (map00230)
- Pyrimidine metabolism (map00240)
- Metabolic pathways (map01100)

Comment:
- Wide specificity for 3'-nucleotides.

Orthologs:
- 5'/3'-nucleotidase (surE, K03787): Arabidopsis AT1G72880, AT4G14930; E. coli umpG
- 2',3'-cyclic-nucleotide 2'-phosphodiesterase / 3'-nucleotidase / 5'-nucleotidase (yfkN, K08693)
- 2',3'-cyclic-nucleotide 2'-phosphodiesterase / 3'-nucleotidase (cpdB, K01119): E. coli cpdB

History:
- EC 3.1.3.6 created 1961

References:
- SHUSTER L and KAPLAN NO. A specific b nucleotidase. J Biol Chem 201:535-46 (1953) PMID:13061389
